EC 3.4.21.20: cathepsin G (BRENDA) (part 1 of 5)
Reaction: specificity similar to chymotrypsin C
Class: Hydrolases > Acting on peptide bonds (peptidases) > Serine endopeptidases
Synonyms: More, chymotrypsin-like proteinase, neutral proteinase, Vimentin-specific protease, VSP, CatG, Cat.G, cathepsin G, Cat-G, serine protease cathepsin G, cat G, alpha-protease, Cath G, CTSG

Protein:
- Homo sapiens, Rattus norvegicus, Oryctolagus cuniculus, Canis lupus familiaris, Mus musculus, Bos taurus [Tschesche 1984, Barrett 1981, Heck 1986, Virca 1984, Starkey 1976a, Starkey 1976b, Braun 1987, Stein 1987, Saklatvala 1980, Lively 1978, Powers 1977, Duranton 1998, Bania 1999, Ermolieff 1994, Pidard 1994, Hogg 1993, Groutas 1992, Hof 1996, Cavarra 1995, Bjoerk 1991, Bjoerk 1990, Maison 1991, Gutschow 2002, Tani 2001, Berlov 2001]
- further papers [Vagnoni 2001, Robledo 2003, Ledoux 2003, Selim 2001, Greco 2002, Sambrano 2000, Moriuchi 2000, Biggs 2001, Bonnefoy 2000, Sissi 2006, Mezyk-Kope? 2005, Yui 2005, Helske 2006, Tralau 2004, Raptis 2005, Rivera-Marrero 2004, Stefansson 2004, Shao 2005, Legedz 2004, Burster 2004, Sun 2004, Lesner 2008, Burster 2007, Campbell 2007, Lim 2006]
- further papers [Wysocka 2007, Miyata 2007, Gale 2008, Peterszegi 2008, Sienczyk 2008, Wilson 2009a, Stoeckle 2009, Korkmaz 2008b, Dabek 2009, Burster 2010a, Kudo 2009, Reich 2009, Burster 2010b, Palesch 2011, Raymond 2010, Siao 2011, Zou 2011, Perrin 2010, Gudmann 2018, Groborz 2019, Guo 2019, Penczek 2016, Fu 2017, Eipper 2016, Thorpe 2018]
- 129/SvJ wild-type mice; Mus musculus [Shimoda 2007]
- Balb/c mice; Mus musculus, Mus musculus BALB/c [Wilson 2008]
- cathepsin G-deficient mice and wild-type mice; Mus musculus [Farberman 2010]
- female BALB/c mice; Mus musculus [Wilson 2009a]
- neonatal Sprague-Dawley rats; Rattus norvegicus [Rafiq 2008]
- tumor cells implanted on the dorsal skin flap over the calvaria of female mice; Mus musculus [Wilson 2009b]
- tumor cells were implanted onto the calvaria of female mice; Mus musculus [Wilson 2010]
- wild-type strain 129/SvJ; Mus musculus [Sedor 2006]
- CTSG (P08311); Homo sapiens [de Garavilla 2005, Korkmaz 2008a, Mambole 2008, Tausch 2009, Korkmaz 2011, Wang 2014, Cohen-Mazor 2014, Woloszynek 2012, Faraday 2013]
- CTSG (P08311) (precursor); Homo sapiens [Rykl 2006]
- Ctsg (P28293); Mus musculus [Wang 2014, Faraday 2013]
- Q95284 (fragment); Sus scrofa [Rykl 2006]

Reaction and mechanism:
- specificity similar to chymotrypsin C (active site structure); Homo sapiens [Greco 2002]

Natural substrates and products:
- Mycobacterium tuberculosis infection results in a cathepsin switch with down-regulation of cathepsin G rendering Mycobacterium tuberculosis bacilli more viable. Downregulation of cathepsin G in macrophages is advantageous to Mycobacterium tuberculosis bacilli and possibly is an important mechanism by which Mycobacterium tuberculosis is able to evade the host immune defense; Homo sapiens [Rivera-Marrero 2004]
- The enzyme has a dual specificity consisting of chymase and tryptase-type activities. Phe, Tyr, Trp and Leu are preferred in the P1 position. The enzyme has a preference for negatively charged amino acids in the P2A position of substrates and a preference for aliphatic amino acids both upstream and downstream of the cleavage site; Homo sapiens [Thorpe 2018]
- cathepsin G acts as a monocyte chemoattractant in rheumatoid arthritis inducing monocyte migration, overview; Homo sapiens [Miyata 2007]
- cathepsin G and neutrophil elastase are involved in responses of polymorphonucleocytes to various stimuli. When released at sites of inflammation, they participate in the degradation of numerous proteins involved in the regulation of the immune response. the ability of cathepsin G and neutrophil elastase to modulate levels of membrane and soluble forms of tumor necrosis factor alpha may contribute to the proinflammatory activity of neutrophils; Homo sapiens [Mezyk-Kope? 2005]
- cathepsin G as a critical component sustaining neutrophil-mediated acute tissue pathology and subsequent fibrosis after renal ischemia/reperfusion injury, cathepsin G is required for sustained inflammation and tissue injury after reperfusion of ischemic kidneys, overview; Mus musculus [Shimoda 2007]
- cathepsin G controls the processing of myelin basic protein in lysosomes from human B lymphocytes; Homo sapiens [Burster 2004]
- cathepsin G regulates adhesion-dependent neutrophil effector functions by modulating integrin clustering; Homo sapiens [Raptis 2005]
- cathepsin G shows a concentration-dependent induction of monocyte chemotaxis. At the highest concentrations, it induced chemotaxis similar to MCP-1, a known monocyte chemoattractant; Mus musculus, Homo sapiens [Wilson 2009a]
- enzyme causes platelet secretion and aggregation mediated by protease-activated receptor-4, i.e. PAR4, triggers calcium mobilization in PAR4-transfected fibroblasts, PAR4-expressing Xenopus oocytes, and washed human platelets, enzyme might mediate platelet-neutrophil interaction at sites of vascular injury or inflammation, regulation of enzyme activity on platelets and protease-activated receptors-1 and -4; Homo sapiens [Sambrano 2000]
- enzyme enhances mammary tumor-induced osteolysis by generating soluble receptor activator of nuclear factor-KB ligand. It is significantly up-regulated at the tumor-bone interface and is capable of generating sRANKL, which potentially enhances osteoclast activation and osteolysis; Mus musculus, Mus musculus BALB/c [Wilson 2008]
- enzyme is involved in pathological processes of inflammation; Homo sapiens [Greco 2002]
- hypochlorous acid, a specific product of myeloperoxidase, potently inactivates cathepsin G by a pathway that involves oxidation of a specific methionine residue, which in turn may disrupt the catalytic charge relay system and introduce proteolytic cleavage sites into the enzyme. This finding raises the possibility that myeloperoxidase might restrain the activity of cathepsin G near the surface of neutrophils; Homo sapiens [Shao 2005]
- in stenotic aortic valves, mast cell-derived cathepsin G may cause adverse valve remodelling and progression of aortic stenosis; Homo sapiens [Helske 2006]
- neutrophil elastase and cathepsin G induce the formation of highly aggregated multicellular 3-D spheroids of MCF-7 cells. Neutrophil elastase and cathepsin G might be involved in the dissemination of tumor clumps and formation of emboli in tumor metastasis; Homo sapiens [Yui 2005]
- release of leukocyte elastase or cathepsin G from neutrophils specifically down-regulates the responsiveness of neutrophils to C5a. Elastase and cathepsin G may therefore play an important role in the down-regulation of acute inflammation; Homo sapiens [Tralau 2004]
- the enzyme induces cell proliferation, cytokine productionand IFN-gamma production in normal spleen cells and T lymphocytes from mice; Homo sapiens [Tani 2001]
- the enzyme induces chemotaxis and production of proinflammatory cytokines by macrophages but not by CD4+ T cells, pretreatment of macrophages, but not CD4+ T cells, increases susceptibility to acute HIV-infection, the enzyme has mutiple activities in HIV-type1 infection of macrophages, long-term exposure to cathepsin G suppresses HIV infection of macrophages, the effect is neutralized by serine protease inhibitors; Homo sapiens [Moriuchi 2000]
- the enzyme is a chemotactic agonist for G protein-coupled formyl peptide receptor; Homo sapiens [Sun 2004]
- the enzyme is one of the major components of the neutrophil primary granules that participate in the non-oxidative pathway of intracellular pathogen destruction, it helps kill bacterial cells and is involved in the degradation of extracellular matrix components during acute and chronic inflammation, the enzyme is important in regulation of immune response, control of cellular signaling through the procession of cytokines and modulation of the cytokine network, biological functions and roles in diseases of cathepsin G, overview; Homo sapiens [Korkmaz 2008a]
- the enzyme probably represents an alternative pathway that modulates the expression of intercellular adhesion molecule-1 on the cell surface; Homo sapiens [Robledo 2003]
- the extended cleavage sites for the enzyme contain about 8 amino acids, and cleavage normally occurs after an aromatic amino acid (phenylalanine, tyrosine and tryptophan or leucine) in the P1 substrate position; Homo sapiens [Fu 2017]
- the neutrophil-derived serine protease cathepsin G induces neonatal cardiomyocyte detachment and apoptosis by anoikis, which requires matrix metalloproteinase-dependent membrane shredding of epidermal growth factor, signaling induction by the enzyme via epidermal growth factor receptor induction and transactivation, mechanism, overview; Rattus norvegicus [Rafiq 2008]
- the neutrophil-derived serine protease cathepsin G inhibits the murine hosts ability to clear Pseudomonas aeruginosa, an infection in cystic fibrosis airways causing intense inflammation, from the lung, murine model of endobronchial inflammation, overview; Mus musculus [Sedor 2006]
- additional information; comment, then products: the enzyme does not hydrolyze high-density lipoprotein (not stated); Homo sapiens, Mus musculus [Wang 2014]
- angiotensin I + H2O -> angiotensin II + ?; Sus scrofa, Homo sapiens [Rykl 2006]
- angiotensinogen + H2O -> angiotensin I + ?; Sus scrofa, Homo sapiens [Rykl 2006]
- angiotensinogen + H2O -> angiotensin II + ?; Sus scrofa, Homo sapiens [Rykl 2006]
- cadherin + H2O -> (not stated); Homo sapiens, Mus musculus [Wang 2014]
- cadherin + H2O -> ?; Homo sapiens, Mus musculus [Cohen-Mazor 2014, Faraday 2013]
- CD40L + H2O -> ? (low activity); Homo sapiens [Fu 2017]
- Elastin + H2O -> Fragments of elastin; Homo sapiens [Gudmann 2018]
- factor VIII + H2O -> factor VIIIa + peptide (cathepsin G activates coagulation factor VIII to apartially active form, while having only a minor inactivating effect on thrombin-activated factor VIIIa, overview); Homo sapiens [Gale 2008]
- factor VIIIa + H2O -> factor VIII + peptide (cathepsin G activates coagulation factor VIII to apartially active form, while having only a minor inactivating effect on thrombin-activated factor VIIIa, inactivation occurs due to decreased stability by subsequent dissociation of the A2 subunit following proteolytic cleavage by cathepsin G, overview); Homo sapiens [Gale 2008]
- fibronectin + H2O -> fragments of fibronectin; Homo sapiens [Thorpe 2018]
- fibronectin + H2O -> peptide fragments (proteolysis causes no change in endothelial cell morphology, involved in release of extracellular matrix components during inflammation); Homo sapiens [Bonnefoy 2000]
- fibronectin + H2O => fragments of fibronectin (degradation, involved in inflammation process); Homo sapiens [Ledoux 2003]
- human brm protein + H2O -> 160 kDa fragment of brm protein + 20 kDa fragment of brm protein (i.e. hbrm, nuclear protein in volved in regulation of chromatin conformation); Homo sapiens [Biggs 2001]
- human recombinant B-cell activating factor + H2O -> ? (low activity); Homo sapiens [Fu 2017]
- intercellular adhesion molecule-1 + H2O -> fragments (i.e. ICAM-1, the substrate plays an important role in inflammation and immune response, e.g. to sustain neutrophil infiltration and to confer susceptibility to septic shock, all alternate substrate isoforms but the common form, in model mouse mutants, and in cystic fibrosis patients); Homo sapiens [Robledo 2003]
- interleukin-15 + H2O -> ?; Homo sapiens [Fu 2017]
- interleukin-17A + H2O -> ? (low activity); Homo sapiens [Fu 2017]
- interleukin-18 + H2O -> ?; Homo sapiens [Fu 2017]
- interleukin-2 + H2O -> ? (low activity); Homo sapiens [Fu 2017]
- interleukin-21 + H2O -> ? (low activity); Homo sapiens [Fu 2017]
- interleukin-22 + H2O -> ? (low activity); Homo sapiens [Fu 2017]
- interleukin-24 + H2O -> ? (low activity); Homo sapiens [Fu 2017]
- interleukin-3 + H2O -> ?; Homo sapiens [Fu 2017]
- interleukin-31 + H2O -> ? (efficient substrate); Homo sapiens [Fu 2017]
- interleukin-33 + H2O -> ?; Homo sapiens [Fu 2017]
- interleukin-36gamma + H2O -> ?; Homo sapiens [Guo 2019]
- interleukin-6 + H2O -> ? (efficient substrate); Homo sapiens [Fu 2017]
- interleukin-7 + H2O -> ? (efficient substrate); Homo sapiens [Fu 2017]
- laminin + H2O => fragments of laminin (degradation, involved in inflammation process); Homo sapiens [Ledoux 2003]
- low-density lipoprotein + H2O -> (not stated); Homo sapiens, Mus musculus [Wang 2014]
- membrane-bound stem cell factor + H2O -> ?; Homo sapiens [Fu 2017]
- myelin basic protein + H2O -> myelin basic protein peptide fragments (the serine protease cathepsin G dominates the proteolytic processing of the multiple sclerosis-associated autoantigen myelin basic protein in lysosomes from primary B cells and dendritic cells, overview); Homo sapiens [Burster 2007]
- myelin basic protein + H2O -> myelin basic protein peptide fragments (when microglia are treated with interferon-gamma to mimic a T helper type 1-biased cytokine milieu in multiple sclerosis, CatG is drastically down-regulated resulting in significantly increased stability of myelin basic protein and a selective lack of CatG-derived proteolytic fragments); Mus musculus [Burster 2007]
- RANTES 1-68 + H2O -> RANTES 4-68 + peptide (cell-associated N-terminal proteolytic processing by cathepsin G converts RANTES/CCL5 and related analogs into a truncated 4-68 variant); Homo sapiens [Lim 2006]
- serum amyloid P + H2O -> ?; Mus musculus [Farberman 2010]
- thrombospondin + H2O -> peptide fragments (proteolysis causes no change in endothelial cell morphology, involved in release of extracellular matrix components during inflammation); Homo sapiens [Bonnefoy 2000]
- von Willebrand factor + H2O -> peptide fragments (proteolysis causes no change in endothelial cell morphology, involved in release of extracellular matrix components during inflammation); Homo sapiens [Bonnefoy 2000]

References:
[Tschesche 1984] Tschesche, H.; Wenzel, H.R.; Engelbrecht, S.; Schnabel, E. Cathepsin G (1984), Methods Enzym. Anal. , 3rd Ed. (Bergmeyer, H. U. , ed. ), 5, 164-170.
[Barrett 1981] Barrett, A.J. Cathepsin G (1981), Methods Enzymol., 80, 561-565.
[Heck 1986] Heck, L.W.; Rostand, K.S.; Hunter, F.A.; Bhown, A. Isolation, characterization, and amino-terminal amino acid sequence analysis of human neutrophil cathepsin G from normal donors (1986), Anal. Biochem., 158, 217-227.
[Virca 1984] Virca, G.D.; Metz, G.; Schnebli, H.P. Similarities between human and rat leukocyte elastase and cathepsin G (1984), Eur. J. Biochem., 144, 1-9.
[Starkey 1976a] Starkey, P.M.; Barrett, A.J. Human cathepsin G (1976), J. Biochem., 155, 273-278.
[Starkey 1976b] Starkey, P.M.; Barret, A.J. Neutral proteinases of human spleen. Purification and criteria for homogeneity of elastase and cathepsin G (1976), Biochem. J., 155, 255-263.
[Braun 1987] Braun, N.J.; Bodmer, J.L.; Virca, G.D.; Metz-Virca, G.; Maschler, R.; Bieth, J.G.; Schnebli, H.P. Kinetic studies on the interaction of eglin c with human leukocyte elastase and cathepsin G (1987), Biol. Chem. Hoppe-Seyler, 368, 299-308.
[Stein 1987] Stein, R.L.; Strimpler, A.M. Slow-binding inhibition of chymotrypsin and cathepsin G by the peptide aldehyde chymostatin (1987), Biochemistry, 26, 2611-2615.
[Saklatvala 1980] Saklatvala, J.; Barrett, A.J. Identification of proteinases in rheumatoid synovium. Detection of leukocyte elastase cathepsin G and another serine proteinase (1980), Biochim. Biophys. Acta, 615, 167-177.
[Lively 1978] Lively, M.O.; Powers, J.C. Specificity and reactivity of human granulocyte elastase and cathepsin G, porcine pancreatic elastase, bovine chymotrypsin and trypsin toward inhibition with sulfonyl fluorides (1978), Biochim. Biophys. Acta, 525, 171-179.
[Powers 1977] Powers, J.C.; Gupton, B.F.; Harley, A.D.; Nishino, N.; Whitley, R.J. Specificity of porcine pancreatic elastase, human leukocyte elastase and cathepsin G. Inhibition with peptide chloromethyl ketones (1977), Biochim. Biophys. Acta, 485, 156-166.
[Duranton 1998] Duranton, J.; Adam, C.; Bieth, J.G. Kinetic mechanism of the inhibition of cathepsin G by alpha 1-antichymotrypsin and alpha 1-proteinase inhibitor (1998), Biochemistry, 37, 11239-11245.
[Bania 1999] Bania, J.; Stachowiak, D.; Polanowski, A. Primary structure and properties of the cathepsin G/chymotrypsin inhibitor from the larval hemolymph of Apis mellifera (1999), Eur. J. Biochem., 262, 680-687.
[Ermolieff 1994] Ermolieff, J.; Boudier, C.; Laine, A.; Meyer, B.; Bieth, J.G. Heparin protects cathepsin G against inhibition by protein proteinase inhibitor (1994), J. Biol. Chem., 269, 29502-29508.
[Pidard 1994] Pidard, D.; Renesto, P.; Berndt, M.C.; Rabhi, S.; Clemetsons, K.J.; Chignard, M. Neutrophil proteinase cathepsin G is proteolytically active on the human platelet glycoprotein Ib-IX receptor: characterization of the cleavage sites within the glycoprotein Ib alpha subunit (1994), Biochem. J., 303, 489-498.
[Hogg 1993] Hogg, P.J.; Owensby, D.A.; Chesterman, C.N. Thrombospondin 1 is a tight-binding competitive inhibitor of neutrophil cathepsin G. Determination of the kinetic mechanism of inhibition and localization of cathepsin G binding to the thrombospondin 1 type 3 repeats (1993), J. Biol. Chem., 268, 21811-21818.
[Groutas 1992] Groutas, W.C.; Brubaker, M.J.; Verkataraman, R.; Epp, J.B.; Stang, M.A.; McClenahan, J.J. Inhibitors of human neutrophil cathepsin G: structural and biochemical studies (1992), Arch. Biochem. Biophys., 294, 114-146.
[Hof 1996] Hof, P.; Mayr, I.; Huber, R.; Korzus, E.; Potempa, J.; Travis, J.; Powers, J.C.; Bode, W. The 1.8 A crystal structure of human cathepsin G in complex with Suc-Val-Pro-PheP-(OPh)2: a Janus-faced proteinase with two opposite specificities (1996), EMBO J., 15, 5481-5491.
[Cavarra 1995] Cavarra, E.; Santucci, A.; Lungarella, G. Purification and N-terminal amino-acid sequence analysis of rabbit neutrophil cathepsin G (1995), Biol. Chem. Hoppe-Seyler, 376, 371-377.
[Bjoerk 1991] Bjoerk, P.; Ohlsson, K. Release of dog polymorphonuclear leukocyte cathepsin G, normally and in endotoxin and pancreatitic shock. Isolation and partial characterization of dog polymorphonuclear leukocyte cathepsin G (1991), Biol. Chem. Hoppe-Seyler, 372, 419-426.
[Bjoerk 1990] Bjoerk, P.; Ohlsson, K. Purification and N-terminal amino-acid sequence analysis of rat polymorphonuclear leukocyte cathepsin G (1990), Biol. Chem. Hoppe-Seyler, 371, 595-601.
[Maison 1991] Maison, C.M.; Villiers, C.L.; Colomb, M.G. Proteolysis of C3 on U937 cell plasma membranes. Purification of cathepsin G (1991), J. Immunol., 147, 921-926.
[Gutschow 2002] Gutschow, M.; Kuerschner, L.; Pietsch, M.; Ambrozak, A.; Neumann, U.; Gunther, R.; Hofmann, H.J. Inhibition of cathepsin G by 2-amino-3,1-benzoxazin-4-ones: kinetic investigations and docking studies (2002), Arch. Biochem. Biophys., 402, 180-191.
[Tani 2001] Tani, K.; Murphy, W.J.; Chertov, O.; Oppenheim, J.J.; Wang, J.M. The neutrophil granule protein cathepsin G activates murine T lymphocytes and upregulates antigen-specific IG production in mice (2001), Biochem. Biophys. Res. Commun., 282, 971-976.
[Berlov 2001] Berlov, M.N.; Lodygin, P.A.; Andreeva, Y.V.; Kokryakov, V.N. Isolation and some physical and chemical properties of elastase and cathepsin G from dog neutrophils (2001), Biochemistry (Moscow), 66, 1008-1013.
[Vagnoni 2001] Vagnoni, L.M.; Gronostaj, M.; Kerrigan, J.E. 6-Acylamino-2-[(ethylsulfonyl)oxy]-1H-isoindole-1,3-diones mechanism-based inhibitors of human leukocyte elastase and cathepsin G: effect of chirality in the 6-acylamino substituent on inhibitory potency and selectivity (2001), Bioorg. Med. Chem., 9, 637-645.
[Robledo 2003] Robledo, O.; Papaioannou, A.; Ochietti, B.; Beauchemin, C.; Legault, D.; Cantin, A.; King, P.D.; Daniel, C.; Alakhov, V.Y.; Potworowski, E.F.; St-Pierre, Y. ICAM-1 isoforms: specific activity and sensitivity to cleavage by leukocyte elastase and cathepsin G (2003), Eur. J. Immunol., 33, 1351-1360.
[Ledoux 2003] Ledoux, D.; Merciris, D.; Barritault, D.; Caruelle, J.P. Heparin-like dextran derivatives as well as glycosaminoglycans inhibit the enzymatic activity of human cathepsin G (2003), FEBS Lett., 537, 23-29.
[Selim 2001] Selim, T.E.; Ghoneim, H.R.; Abdel Ghaffar, H.A.; Colman, R.W.; Dela Cadena, R.A. High molecular mass kininogen inhibits cathepsin G-induced platelet activation by forming a complex with cathepsin G (2001), Hematol. J., 2, 371-377.
[Greco 2002] Greco, M.N.; Hawkins, M.J.; Powell, E.T.; Almond, H.R., Jr.; Corcoran, T.W.; de Garavilla, L.; Kauffman, J.A.; Recacha, R.; Chattopadhyay, D.; Andrade-Gordon, P.; Maryanoff, B.E. Nonpeptide inhibitors of cathepsin G: optimization of a novel beta-ketophosphonic acid lead by structure-based drug design (2002), J. Am. Chem. Soc., 124, 3810-3811.
[Sambrano 2000] Sambrano, G.R.; Huang, W.; Faruqi, T.; Mahrus, S.; Craik, C.; Coughlin, S.R. Cathepsin G activates protease-activated receptor-4 in human platelets (2000), J. Biol. Chem., 275, 6819-6823.
[Moriuchi 2000] Moriuchi, H.; Moriuchi, M.; Fauci, A.S. Cathepsin G, a neutrophil-derived serine protease, increases susceptibility of macrophages to acute human immunodeficiency virus type 1 infection (2000), J. Virol., 74, 6849-6855.
[Biggs 2001] Biggs, J.R.; Yang, J.; Gullberg, U.; Muchardt, C.; Yaniv, M.; Kraft, A.S. The human brm protein is cleaved during apoptosis: the role of cathepsin G (2001), Proc. Natl. Acad. Sci. USA, 98, 3814-3819.
[Bonnefoy 2000] Bonnefoy, A.; Legrand, C. Proteolysis of subendothelial adhesive glycoproteins (fibronectin, thrombospondin, and von Willebrand factor) by plasmin, leukocyte cathepsin G, and elastase (2000), Thromb. Res., 98, 323-332.
[Sissi 2006] Sissi, C.; Lucatello, L.; Naggi, A.; Torri, G.; Palumbo, M. Interactions of low-molecular-weight semi-synthetic sulfated heparins with human leukocyte elastase and human Cathepsin G (2006), Biochem. Pharmacol., 71, 287-293.
[Mezyk-Kope? 2005] Mezyk-Kope?, R.; Bzowska, M.; Bzowska, M.; Mickowska, B.; Mak, P.; Potempa, J.; Bereta, J. Effects of elastase and cathepsin G on the levels of membrane and soluble TNFalpha (2005), Biol. Chem., 386, 801-811.
[Yui 2005] Yui, S.; Tomita, K.; Kudo, T.; Ando, S.; Yamazaki, M. Induction of multicellular 3-D spheroids of MCF-7 breast carcinoma cells by neutrophil-derived cathepsin G and elastase (2005), Cancer Sci., 96, 560-570.
[Helske 2006] Helske, S.; Syvaeranta, S.; Kupari, M.; Lappalainen, J.; Laine, M.; Lommi, J.; Turto, H.; Maeyraenpaeae, M.; Werkkala, K.; Kovanen, P.T.; Lindstedt, K.A. Possible role for mast cell-derived cathepsin G in the adverse remodelling of stenotic aortic valves (2006), Eur. Heart J., 27, 1495-1504.
[Tralau 2004] Tralau, T.; Meyer-Hoffert, U.; Schroeder, J.M.; Wiedow, O. Human leukocyte elastase and cathepsin G are specific inhibitors of C5a-dependent neutrophil enzyme release and chemotaxis (2004), Exp. Dermatol., 13, 316-325.
[Raptis 2005] Raptis, S.Z.; Shapiro, S.D.; Simmons, P.M.; Cheng, A.M.; Pham, C.T. Serine protease cathepsin G regulates adhesion-dependent neutrophil effector functions by modulating integrin clustering (2005), Immunity, 22, 679-691.
[Rivera-Marrero 2004] Rivera-Marrero, C.A.; Stewart, J.; Shafer, W.M.; Roman, J. The down-regulation of cathepsin G in THP-1 monocytes after infection with Mycobacterium tuberculosis is associated with increased intracellular survival of bacilli (2004), Infect. Immun., 72, 5712-5721.
[Stefansson 2004] Stefansson, S.; Yepes, M.; Gorlatova, N.; Day, D.E.; Moore, E.G.; Zabaleta, A.; McMahon, G.A.; Lawrence, D.A. Mutants of plasminogen activator inhibitor-1 designed to inhibit neutrophil elastase and cathepsin G are more effective in vivo than their endogenous inhibitors (2004), J. Biol. Chem., 279, 29981-29987.
[de Garavilla 2005] de Garavilla, L.; Greco, M.N.; Sukumar, N.; Chen, Z.W.; Pineda, A.O.; Mathews, F.S.; Di Cera, E.; Giardino, E.C.; Wells, G.I.; Haertlein, B.J.; Kauffman, J.A.; Corcoran, T.W.; Derian, C.K.; Eckardt, A.J.; Damiano, B.P.; Andrade-Gordon, P.; Maryanoff, B.E. A novel, potent dual inhibitor of the leukocyte proteases cathepsin G and chymase: molecular mechanisms and anti-inflammatory activity in vivo (2005), J. Biol. Chem., 280, 18001-18007.
[Shao 2005] Shao, B.; Belaaouaj, A.; Verlinde, C.L.; Fu, X.; Heinecke, J.W. Methionine sulfoxide and proteolytic cleavage contribute to the inactivation of cathepsin G by hypochlorous acid: an oxidative mechanism for regulation of serine proteinases by myeloperoxidase (2005), J. Biol. Chem., 280, 29311-29321.
[Legedz 2004] Legedz, L7.; Randon, J.; Sessa, C.; Baguet, J.P.; Feugier, P.; Cerutti, C.; McGregor, J.; Bricca, G. Cathepsin G is associated with atheroma formation in human carotid artery (2004), J. Hypertens., 22, 157-166.
[Burster 2004] Burster, T.; Beck, A.; Tolosa, E.; Marin-Esteban, V.; Roetzschke, O.; Falk, K.; Lautwein, A.; Reich, M.; Brandenburg, J.; Schwarz, G.; Wiendl, H.; Melms, A.; Lehmann, R.; Stevanovic, S.; Kalbacher, H.; Driessen, C. Cathepsin G, and not the asparagine-specific endoprotease, controls the processing of myelin basic protein in lysosomes from human B lymphocytes (2004), J. Immunol., 172, 5495-5503.
[Sun 2004] Sun, R.; Iribarren, P.; Zhang, N.; Zhou, Y.; Gong, W.; Cho, E.H.; Lockett, S.; Chertov, O.; Bednar, F.; Rogers, T.J.; Oppenheim, J.J.; Wang, J.M. Identification of neutrophil granule protein cathepsin G as a novel chemotactic agonist for the G protein-coupled formyl peptide receptor (2004), J. Immunol., 173, 428-436.
[Shimoda 2007] Shimoda, N.; Fukazawa, N.; Nonomura, K.; Fairchild, R.L. Cathepsin G is required for sustained inflammation and tissue injury after reperfusion of ischemic kidneys (2007), Am. J. Pathol., 170, 930-940.
[Lesner 2008] Lesner, A.; Wysocka, M.; Guzow, K.; Wiczk, W.; Legowska, A.; Rolka, K. Development of sensitive cathepsin G fluorogenic substrate using combinatorial chemistry methods (2008), Anal. Biochem., 375, 306-312.
[Korkmaz 2008a] Korkmaz, B.; Moreau, T.; Gauthier, F. Neutrophil elastase, proteinase 3 and cathepsin G: physicochemical properties, activity and physiopathological functions (2008), Biochimie, 90, 227-242.
[Rafiq 2008] Rafiq, K.; Hanscom, M.; Valerie, K.; Steinberg, S.F.; Sabri, A. Novel mode for neutrophil protease cathepsin G-mediated signaling: membrane shedding of epidermal growth factor is required for cardiomyocyte anoikis (2008), Circ. Res., 102, 32-41.
[Burster 2007] Burster, T.; Beck, A.; Poeschel, S.; Oren, A.; Baechle, D.; Reich, M.; Roetzschke, O.; Falk, K.; Boehm, B.O.; Youssef, S.; Kalbacher, H.; Overkleeft, H.; Tolosa, E.; Driessen, C. Interferon-gamma regulates cathepsin G activity in microglia-derived lysosomes and controls the proteolytic processing of myelin basic protein in vitro (2007), Immunology, 121, 82-93.
[Campbell 2007] Campbell, E.J.; Owen, C.A. The sulfate groups of chondroitin sulfate- and heparan sulfate-containing proteoglycans in neutrophil plasma membranes are novel binding sites for human leukocyte elastase and cathepsin G (2007), J. Biol. Chem., 282, 14645-14654.
[Rykl 2006] Rykl, J.; Thiemann, J.; Kurzawski, S.; Pohl, T.; Gobom, J.; Zidek, W.; Schlueter, H. Renal cathepsin G and angiotensin II generation (2006), J. Hypertens., 24, 1797-1807.
[Lim 2006] Lim, J.K.; Lu, W.; Hartley, O.; DeVico, A.L. N-terminal proteolytic processing by cathepsin G converts RANTES/CCL5 and related analogs into a truncated 4-68 variant (2006), J. Leukoc. Biol., 80, 1395-1404.
[Wysocka 2007] Wysocka, M.; Legowska, A.; Bulak, E.; Jaskiewicz, A.; Miecznikowska, H.; Lesner, A.; Rolka, K. New chromogenic substrates of human neutrophil cathepsin G containing non-natural aromatic amino acid residues in position P1 selected by combinatorial chemistry methods (2007), Mol. Divers., 11, 93-99.
[Sedor 2006] Sedor, J.; Hogue, L.; Akers, K.; Boslaugh, S.; Schreiber, J.; Ferkol, T. Cathepsin-G interferes with clearance of Pseudomonas aeruginosa from mouse lungs (2006), Pediatr. Res., 61, 26-31.
[Miyata 2007] Miyata, J.; Tani, K.; Sato, K.; Otsuka, S.; Urata, T.; Lkhagvaa, B.; Furukawa, C.; Sano, N.; Sone, S. Cathepsin G: the significance in rheumatoid arthritis as a monocyte chemoattractant (2007), Rheumatol. Int., 27, 375-382.
[Gale 2008] Gale, A.J.; Rozenshteyn, D. Cathepsin G, a leukocyte protease, activates coagulation factor VIII (2008), Thromb. Haemost., 99, 44-51.
[Peterszegi 2008] Peterszegi, G.; Texier, S.; Robert, A.M.; Moulias, R.; Robert, L. Increased elastase and cathepsin G activity in activated lymphocytes from aged patients Role of denutrition and dementia (2008), Arch. Gerontol. Geriatr., 25, 285-298.
[Sienczyk 2008] Sienczyk, M.; Lesner, A.; Wysocka, M.; Legowska, A.; Pietrusewicz, E.; Rolka, K.; Oleksyszyn, J. New potent cathepsin G phosphonate inhibitors (2008), Bioorg. Med. Chem., 16, 8863-8867.
[Wilson 2008] Wilson, T.J.; Nannuru, K.C.; Futakuchi, M.; Sadanandam, A.; Singh, R.K. Cathepsin G enhances mammary tumor-induced osteolysis by generating soluble receptor activator of nuclear factor-kappaB ligand (2008), Cancer Res., 68, 5803-5811.
[Wilson 2009a] Wilson, T.J.; Nannuru, K.C.; Singh, R.K. Cathepsin G recruits osteoclast precursors via proteolytic activation of protease-activated receptor-1 (2009), Cancer Res., 69, 3188-3195.
[Stoeckle 2009] Stoeckle, C.; Sommandas, V.; Adamopoulou, E.; Belisle, K.; Schiekofer, S.; Melms, A.; Weber, E.; Driessen, C.; Boehm, B.O.; Tolosa, E.; Burster, T. Cathepsin G is differentially expressed in primary human antigen-presenting cells (2009), Cell. Immunol., 255, 41-45.
[Mambole 2008] Mambole, A.; Baruch, D.; Nusbaum, P.; Bigot, S.; Suzuki, M.; Lesavre, P.; Fukuda, M.; Halbwachs-Mecarelli, L. The cleavage of neutrophil leukosialin (CD43) by cathepsin G releases its extracellular domain and triggers its intramembrane proteolysis by presenilin/gamma-secretase (2008), J. Biol. Chem., 283, 23627-23635.
[Korkmaz 2008b] Korkmaz, B.; Attucci, S.; Juliano, M.A.; Kalupov, T.; Jourdan, M.L.; Juliano, L.; Gauthier, F. Measuring elastase, proteinase 3 and cathepsin G activities at the surface of human neutrophils with fluorescence resonance energy transfer substrates (2008), Nat. Protoc., 3, 991-1000.
[Dabek 2009] Dabek, M.; Ferrier, L.; Roka, R.; Gecse, K.; Annahazi, A.; Moreau, J.; Escourrou, J.; Cartier, C.; Chaumaz, G.; Leveque, M.; Ait-Belgnaoui, A.; Wittmann, T.; Theodorou, V.; Bueno, L. Luminal cathepsin g and protease-activated receptor 4: a duet involved in alterations of the colonic epithelial barrier in ulcerative colitis (2009), Am. J. Pathol., 175, 207-214.
[Wilson 2010] Wilson, T.J.; Nannuru, K.C.; Futakuchi, M.; Singh, R.K. Cathepsin G-mediated enhanced TGF-beta signaling promotes angiogenesis via upregulation of VEGF and MCP-1 (2010), Cancer Lett., 288, 162-169.
[Farberman 2010] Farberman, M.M.; Akers, K.T.; Malone, J.P.; Erdman-Gilmore, P.; Townsend, R.R.; Ferkol, T. Airway proteins involved in bacterial clearance susceptible to cathepsin G proteolysis (2010), Eur. Respir. J., 35, 410-417.
[Burster 2010a] Burster, T.; Macmillan, H.; Hou, T.; Schilling, J.; Truong, P.; Boehm, B.O.; Zou, F.; Lau, K.; Strohman, M.; Schaffert, S.; Busch, R.; Mellins, E.D. Masking of a cathepsin G cleavage site in vivo contributes to the proteolytic resistance of major histocompatibility complex class II molecules (2010), Immunology, 130, 436-46.
[Tausch 2009] Tausch, L.; Henkel, A.; Siemoneit, U.; Poeckel, D.; Kather, N.; Franke, L.; Hofmann, B.; Schneider, G.; Angioni, C.; Geisslinger, G.; Skarke, C.; Holtmeier, W.; Beckhaus, T.; Karas, M.; Jauch, J.; Werz, O. Identification of human cathepsin G as a functional target of boswellic acids from the anti-inflammatory remedy frankincense (2009), J. Immunol., 183, 3433-3442.
[Kudo 2009] Kudo, T.; Kigoshi, H.; Hagiwara, T.; Takino, T.; Yamazaki, M.; Yui, S. Cathepsin G, a neutrophil protease, induces compact cell-cell adhesion in MCF-7 human breast cancer cells (2009), Mediators Inflamm., 2009, 850940.
[Wilson 2009b] Wilson, T.J.; Nannuru, K.C.; Singh, R.K. Cathepsin G-mediated activation of pro-matrix metalloproteinase 9 at the tumor-bone interface promotes transforming growth factor-beta signaling and bone destruction (2009), Mol. Cancer Res., 7, 1224-1233.
[Reich 2009] Reich, M.; Lesner, A.; Legowska, A.; Sienczyk, M.; Oleksyszyn, J.; Boehm, B.O.; Burster, T. Application of specific cell permeable cathepsin G inhibitors resulted in reduced antigen processing in primary dendritic cells (2009), Mol. Immunol., 46, 2994-2999.
[Burster 2010b] Burster, T.; Macmillan, H.; Hou, T.; Boehm, B.O.; Mellins, E.D. Cathepsin G: roles in antigen presentation and beyond (2010), Mol. Immunol., 47, 658-665.
[Palesch 2011] Palesch, D.; Sienczyk, M.; Oleksyszyn, J.; Reich, M.; Wieczerzak, E.; Boehm, B.O.; Burster, T. Was the serine protease cathepsin G discovered by S. G. Hedin in 1903 in bovine spleen? (2011), Acta Biochim. Pol., 58, 39-44.
[Korkmaz 2011] Korkmaz, B.; Jegot, G.; Lau, L.C.; Thorpe, M.; Pitois, E.; Juliano, L.; Walls, A.F.; Hellman, L.; Gauthier, F. Discriminating between the activities of human cathepsin G and chymase using fluorogenic substrates (2011), FEBS J., 278, 2635-2646.
[Raymond 2010] Raymond, W.W.; Trivedi, N.N.; Makarova, A.; Ray, M.; Craik, C.S.; Caughey, G.H. How immune peptidases change specificity: cathepsin G gained tryptic function but lost efficiency during primate evolution (2010), J. Immunol., 185, 5360-5368.
[Siao 2011] Siao, S.C.; Li, K.J.; Hsieh, S.C.; Wu, C.H.; Lu, M.C.; Tsai, C.Y.; Yu, C.L. Tamm-Horsfall glycoprotein enhances PMN phagocytosis by binding to cell surface-expressed lactoferrin and cathepsin G that activates MAP kinase pathway (2011), Molecules, 16, 2119-2134.
[Zou 2011] Zou, F.; Schaefer, N.; Palesch, D.; Bruecken, R.; Beck, A.; Sienczyk, M.; Kalbacher, H.; Sun, Z.; Boehm, B.O.; Burster, T. Regulation of cathepsin G reduces the activation of proinsulin-reactive T cells from type 1 diabetes patients (2011), PLoS ONE, 6, e22815.
[Perrin 2010] Perrin, J.; Lecompte, T.; Tournier, A.; Morlon, L.; Marchand-Arvier, M.; Vigneron, C. In vitro effects of human neutrophil cathepsin G on thrombin generation: Both acceleration and decreased potential (2010), Thromb. Haemost., 104, 514-522.
[Wang 2014] Wang, J.; Sjoeberg, S.; Tang, T.T.; Ooerni, K.; Wu, W.; Liu, C.; Secco, B.; Tia, V.; Sukhova, G.K.; Fernandes, C.; Lesner, A.; Kovanen, P.T.; Libby, P.; Cheng, X.; Shi, G.P. Cathepsin G activity lowers plasma LDL and reduces atherosclerosis (2014), Biochim. Biophys. Acta, 1842, 2174-2183.
[Cohen-Mazor 2014] Cohen-Mazor, M.; Mazor, R.; Kristal, B.; Sela, S. Elastase and cathepsin G from primed leukocytes cleave vascular endothelial cadherin in hemodialysis patients (2014), BioMed Res. Int., 2014, 459640.
[Woloszynek 2012] Woloszynek, J.C.; Hu, Y.; Pham, C.T. Cathepsin G-regulated release of formyl peptide receptor agonists modulate neutrophil effector functions (2012), J. Biol. Chem., 287, 34101-34109.
[Faraday 2013] Faraday, N.; Schunke, K.; Saleem, S.; Fu, J.; Wang, B.; Zhang, J.; Morrell, C.; Dore, S. Cathepsin G-dependent modulation of platelet thrombus formation in vivo by blood neutrophils (2013), PLoS ONE, 8, e71447.
[Gudmann 2018] Gudmann, N.S.; Manon-Jensen, T.; Sand, J.M.B.; Diefenbach, C.; Sun, S.; Danielsen, A.; Karsdal, M.A.; Leeming, D.J. Lung tissue destruction by proteinase 3 and cathepsin G mediated elastin degradation is elevated in chronic obstructive pulmonary disease (2018), Biochem. Biophys. Res. Commun., 503, 1284-1290 .
[Groborz 2019] Groborz, K.; Kolt, S.; Kasperkiewicz, P.; Drag, M. Internally quenched fluorogenic substrates with unnatural amino acids for cathepsin G investigation (2019), Biochimie, 166, 103-111 .
[Guo 2019] Guo, J.; Tu, J.; Hu, Y.; Song, G.; Yin, Z. Cathepsin G cleaves and activates IL-36gamma and promotes the inflammation of psoriasis (2019), Drug Des. Devel. Ther., 13, 581-588 .
[Penczek 2016] Penczek, A.; Sienczyk, M.; Wirtz, C.R.; Burster, T. Cell surface cathepsin G activity differs between human natural killer cell subsets (2016), Immunol. Lett., 179, 80-84 .
[Fu 2017] Fu, Z.; Thorpe, M.; Alemayehu, R.; Roy, A.; Kervinen, J.; de Garavilla, L.; Abrink, M.; Hellman, L. Highly selective cleavage of cytokines and chemokines by the human mast cell chymase and neutrophil cathepsin G (2017), J. Immunol., 198, 1474-1483 .
[Eipper 2016] Eipper, S.; Steiner, R.; Lesner, A.; Sienczyk, M.; Palesch, D.; Halatsch, M.E.; Zaczynska, E.; Heim, C.; Hartmann, M.D.; Zimecki, M.; Wirtz, C.R.; Burster, T. Lactoferrin is an allosteric enhancer of the proteolytic activity of cathepsin G (2016), PLoS ONE, 11, e0151509 .
[Thorpe 2018] Thorpe, M.; Fu, Z.; Chahal, G.; Akula, S.; Kervinen, J.; de Garavilla, L.; Hellman, L. Extended cleavage specificity of human neutrophil cathepsin G A low activity protease with dual chymase and tryptase-type specificities (2018), PLoS ONE, 13, e0195077 .